Organism: Homo sapiens
Source: CellChatDB v2

Ligand -> receptor pairs (+ joins subunits):
EPO -> EPOR (secreted signaling; KEGG: hsa04060)

Ligand-side genes: EPO (Erythropoietin)
Receptor genes: EPOR (Erythropoietin receptor)

Signalling family: EPO signalling